Organism: Homo sapiens
Source: CollecTRI2
Regulator class: DNA-binding transcription factor
Content: signed links from curated resources and from text mining of abstracts (ExTRI2); counts in brackets are statements of an increase or a decrease

Activated targets (1):
- UCP1 (uncoupling protein 1): ExTRI2; PMID 33856361

Regulator: ZNF691 (zinc finger protein 691)
